Sirtuins
Signalling relations curated in SPIKE. Organism: Homo sapiens.
anti-aging

Family with members: SIRT4, SIRT3, SIRT2, SIRT5, SIRT7, SIRT6, SIRT1